Organism: Rhizobium rhizogenes (Agrobacterium rhizogenes)

Sub-pathway: N-formimidoyl-L-glutamate from L-histidine
Step 1 of 3: Histidine ammonia-lyase, gene hutH, UniProt Q9KWE4, EC 4.3.1.3
  L-histidine = trans-urocanate + NH4(+) [RHEA:21232]
  Location: Cytoplasm
  Evidence for the pathway: by sequence model
Step 3 of 3: Imidazolonepropionase, gene hutI, UniProt Q9KWE5, EC 3.5.2.7
  4-imidazolone-5-propanoate + H2O = N-formimidoyl-L-glutamate [RHEA:23660]
  Cofactors: Zn(2+), Fe(3+)
  Location: Cytoplasm
  Function: Catalyzes the hydrolytic cleavage of the carbon-nitrogen bond in imidazolone-5-propanoate to yield N-formimidoyl-L-glutamate. It is the third step in the universal histidine degradation pathway.
  Evidence for the pathway: by sequence model

Pathway: L-histidine degradation into L-glutamate (amino-acid degradation) in Rhizobium rhizogenes (Agrobacterium rhizogenes).
